S100A10 (S100 calcium binding protein A10)
Signalling relations curated in SPIKE. Organism: Homo sapiens.

- Interacts with: SETDB1 (IP) [PMID 16169070]; ANXA7 (IP) [PMID 16189514]; ANXA2 (IP) [PMID 16189514]; CTSB (IP) [PMID 16189514]; BAD (IP) [PMID 16189514]; TRPV6 (IP) [PMID 16189514]; COPS6 (IP) [PMID 16169070]